Compound: Anthocyanidin
KEGG compound C02003

Properties:
  Formula: C15H9O5R2

Reactions:
  UDP-glucose + Anthocyanidin <=> UDP + Anthocyanidin 3-O-beta-D-glucoside (R03797, EC 2.4.1.115)

Comment:
  Generic compound in reaction hierarchy

Cross-references:
  PubChem: 5099
  ChEBI: 16366 38695
